Relations of Homo sapiens TRMT1L in Comparative Toxicogenomics Database, through Pathway Commons
Pathway Commons computed the links between genes from records about chemicals. Many just mean that two genes share a chemical or a treatment in the cited papers.

TRMT1L has its expression controlled by NOG [PMID 27188386].
TRMT1L has its state changed by OGA.
TRMT1L is affected by 17beta-estradiol [PMID 31614463]; 2,2',4,4'-Tetrabromodiphenyl ether [PMID 31675489]; 2,3,7,8-tetrachlorodibenzodioxine [PMID 22298810]; 2,4,6-tribromophenol [PMID 31675489]; 3,3',5,5'-tetrabromobisphenol A [PMID 31675489]; aflatoxin B1 [PMID 27153756]; benzo[a]pyrene [PMID 27901495]; benzo[a]pyrene diol epoxide I [PMID 19150397]; cadmium atom [PMID 35301059]; caffeine [PMID 35688186]; copper(II) sulfate [PMID 19549813]; coumarin [PMID 35688186]; cyclosporin A [PMID 20106945, 25562108]; decabromodiphenyl ether [PMID 31675489]; dicrotophos [PMID 28302478]; disodium selenite [PMID 18175754]; dorsomorphin [PMID 27188386]; doxorubicin [PMID 29803840]; enzyme inhibitor [PMID 23301498]; ivermectin [PMID 32959892]; mercury dibromide [PMID 26272509, 27188386]; methyl methanesulfonate [PMID 23649840]; methylmercury chloride [PMID 28001369]; nickel atom [PMID 23195993]; ozone [PMID 28652203].
TRMT1L is affected by p-chloromercuribenzoic acid [PMID 26272509, 27188386]; paracetamol [PMID 21420995]; perfluorohexanesulfonic acid [PMID 25812627]; perfluorooctane-1-sulfonic acid [PMID 25812627]; perfluorooctanoic acid [PMID 25812627]; phenylmercury acetate [PMID 26272509, 27188386]; ribonucleotide; trichostatin A [PMID 26272509, 27188386]; valproic acid [PMID 23179753, 29154799].